Enzyme: ferredoxin hydrogenase
EC 1.12.7.2
Class: Oxidoreductases > Acting on hydrogen as donor > With an iron-sulfur protein as acceptor
Systematic name: hydrogen:ferredoxin oxidoreductase
Also called: H2 oxidizing hydrogenase; H2 producing hydrogenase [ambiguous]; bidirectional hydrogenase; hydrogen-lyase [ambiguous]; hydrogenase (ferredoxin); hydrogenase I; hydrogenase II; hydrogenlyase [ambiguous]; uptake hydrogenase [ambiguous]

## Reaction
* H2 + 2 oxidized ferredoxin = 2 reduced ferredoxin + 2 H+

## Reactions in KEGG
* 2 Reduced ferredoxin + 2 H+ <=> Hydrogen + 2 Oxidized ferredoxin (R00019)

## Substrates
* H2; oxidized ferredoxin

## Products
* reduced ferredoxin; H+

## Comment
* Contains iron-sulfur clusters. The enzymes from some sources contains nickel. Can use molecular hydrogen for the reduction of a variety of substances.

## Orthologs
* ferredoxin hydrogenase small subunit (K00534)
* membrane-bound hydrogenase subunit beta (mbhK, K18017)
* ferredoxin hydrogenase (K00532)
* ferredoxin hydrogenase gamma subunit (K06441)
* membrane-bound hydrogenase subunit mbhJ (mbhJ, K18023)
* membrane-bound hydrogenase subunit alpha (mbhL, K18016)
* ferredoxin hydrogenase large subunit (K00533)

## History
* EC 1.12.7.2 created 1961 as EC 1.98.1.1, transferred 1965 to EC 1.12.1.1, transferred 1972 to EC 1.12.7.1, transferred 1978 to EC 1.18.3.1, transferred 1984 to EC 1.18.99.1, transferred 2002 to EC 1.12.7.2

## References
* Shug AL et al. The role of molybdenum and flavin in hydrogenase. J Am Chem Soc 76:3355-3356 (1954)
* Tagawa K and Arnon DI. Ferredoxin as electron carriers in photosynthesis and in the bioogical production and consumption of hydrogen gas. Nature (Lond) 195:537-543 (1962)
* Valentine RC et al. The hydrogenase system of Clostridium pasteurianum. J Biol Chem 238:1141-1144 (1963)
* Zumft WG and Mortenson LE. The nitrogen-fixing complex of bacteria. Biochim Biophys Acta 416:1-52 (1975) PMID:164247
* Adams MW. The structure and mechanism of iron-hydrogenases. Biochim Biophys Acta 1020:115-45 (1990) PMID:2173950
* Peters JW et al. X-ray crystal structure of the Fe-only hydrogenase (CpI) from Clostridium pasteurianum to 1.8 angstrom resolution. Science 282:1853-8 (1998) PMID:9836629
